# CCNK
Organism: Homo sapiens

Complexes listed under this subunit:
1. CyclinK/CDK13: CCNK x2, CDK13 x2 [ComplexPortal, PDB, SIGNOR; PMID 26748711, 14755292; PDB:5efq, PDB:5EFQ, PDB:7nxj]